Pathway figure: DEGs involved in JA biosynthesis pathway in rubber tree bark treated with MeJA
Paper: Transcriptome analysis of Hevea brasiliensis in response to exogenous methyl jasmonate provides novel insights into regulation of jasmonate-elicited rubber biosynthesis. Jin-Ping Liu, et al. Physiol Mol Biol Plants. 2018 May;24(3):349-358. PMC5911270, F3
Text mining of the figure suggests these Homo sapiens genes: AOC3

Caption: DEGs involved in JA biosynthesis pathway in rubber tree bark treated with MeJA. α-LeA a-linolenic acid, 13-HPOT (13S)-hydroperoxyoctadecatrienoic acid, 12,13-EOT 12,13-epoxyoctadecatrienoic acid, OPDA 12-oxophytodienoic acid, OPC-8 3-oxo-2-(2-pentenyl)-cyclopentane-1-octanoic acid, JAs jasmonates. The enzymes are LOX2 lipoxygenase 2, AOC allene oxide cyclase, OPR3 12-oxophytodienoate reductase 3, JAR1 JA-amino acid synthetase. Pale pink and pale green cells represent up- and down-regulated DEGs respectively (color figure online)
